ACP6 (Lysophosphatidic acid phosphatase type 6, Q9NPH0), Homo sapiens
============================================================

Lipid metabolism enzyme curated in SwissLipids (SLP:000001294). Curated reactions: 1.

- 1-(9Z-octadecenoyl)-sn-glycero-3-phosphate + H2O => phosphate + 1-(9Z-octadecenoyl)-sn-glycerol [RHEA:39836]